Organism: Homo sapiens
Source: DisGeNet, disease

Members (85):
ACE, ACKR3, ACTA2, ADRA1B, AGT, AGTR1, ALAD, ALB, ANXA1, B2M, CALB1, CASP1, CDKN1A, CLU, CNNM2, CSF3, CST3, CTF1, CTSD, CYBB, CYP2C8, CYP3A5, EDN1, EGF, EPO, FGA, FGF2, GATM, GLIS2, GSTP1, HAVCR1, HOXA11, HOXD11, IFT122, IGF1, IL1RN, IL33, KL, LCN2, LEPR, LRP2, MPO, MT4, MTHFR, MXI1, NEK8, NFE2L2, NOS2, NPHP1, NPHS1
NPR1, NQO1, NR4A1, PARP1, PCSK5, POMC, PPARA, PTGS2, PYCARD, RASAL1, RBP4, REN, RGN, RPGRIP1L, RRM2B, SIX2, SLC12A3, SLC22A2, SLC47A1, SLC7A9, SMPD1, SOD2, SPARC, SPP1, SV2B, TERT, TFAP2A, TFF3, TGFB1, THG1L, TINAG, TTC21B, UMOD, WNK1, WNT4

Category: Kidney Diseases